MNXR99451: Fatty acid electroneutral transport

Reaction: (9Z)-octadecenoate [side 1] + Na(+) [side 1] = (9Z)-octadecenoate [side 2] + Na(+) [side 2]
Mass and charge balanced. Transport between compartments.

The same reaction in each source database:
- BiGG FATP2t (Fatty acid electroneutral transport): Sodium [extracellular] + Octadecenoate (n-C18:1) [extracellular] = Sodium [cytosol] + Octadecenoate (n-C18:1) [cytosol]
- VMH FATP2t: Sodium [cytosol] + octadecenoate (n-C18:1) [cytosol] => Sodium [extracellular] + octadecenoate (n-C18:1) [extracellular]
